Reaction class: C1c-C1y:C6a+*-*+C1y:C1a+C5a-C1a+C7x; C5a-C7x:S2a+*-*+O7x:C1c+O5a-C1y+O6a
KEGG reaction class RC02831 (atom-type changes at the reaction centre, the different atoms and the matched atoms)

Substrate-product pairs:
  Methylmalonyl-CoA / 8,8a-Deoxyoleandolide
  (S)-Methylmalonyl-CoA / 10-Deoxymethynolide
  (S)-Methylmalonyl-CoA / 6-Deoxyerythronolide B

Reactions:
  Malonyl-CoA + 6 Methylmalonyl-CoA + 6 NADPH + 6 H+ <=> 8,8a-Deoxyoleandolide + 7 CoA + 7 CO2 + H2O + 6 NADP+ (R06453)
  5 (S)-Methylmalonyl-CoA + Malonyl-CoA + 5 NADPH + 5 H+ <=> 10-Deoxymethynolide + 6 CoA + 6 CO2 + 5 NADP+ + 2 H2O (R06458)
  Propanoyl-CoA + 6 (S)-Methylmalonyl-CoA + 6 NADPH + 6 H+ <=> 6-Deoxyerythronolide B + 7 CoA + 6 CO2 + H2O + 6 NADP+ (R00918)
